# 3-tert-Butylphenol
KEGG compound C14188

[Properties]
Formula: C10H14O
Exact mass: 150.1045
Mol weight: 150.22

[Comment]
2-tert-Butylphenol
4-tert-Butylphenol

[Cross-references]
CAS: 585-34-2
PubChem: 7846998
ChEBI: 34348
NIKKAJI: J47.447I
